A drug

[Properties]
  Formula: C10H22O14S4
  Exact mass: 493.9892
  Mol weight: 494.54

[Efficacy]
  Antineoplastic, Alkylating agent

[Targets]
  DNA

[Class]
  Antineoplastic
  DG01677  Alkylating agent
  DG01721  Methanesulfonate derivative

This drug is Mannosulfan (INN).
KEGG drug D07071

[Classification]
  Anatomical Therapeutic Chemical (ATC) classification > L ANTINEOPLASTIC AND IMMUNOMODULATING AGENTS > L01 ANTINEOPLASTIC AGENTS > L01A ALKYLATING AGENTS > L01AB Alkyl sulfonates > L01AB03 Mannosulfan
  Drug groups > Antineoplastic > DG01677  Alkylating agent > DG01721  Methanesulfonate derivative

[Comment]
  ATC code: L01AB03

[Cross-references]
  CAS: 7518-35-6
  PubChem: 51091413
  LigandBox: D07071
  NIKKAJI: J9.652K
